DCS complex
Homo sapiens, CORUM

Functions: nucleus; mRNA splicing, via endonucleolytic cleavage and ligation
Cell line: HeLa cells, WERI-1 retinoblastoma cells
Purification: coimmunoprecipitation; nucleic acid uv cross-linking assay
Reference: PMID 11003644

Subunits (4):
- PTBP2 (polypyrimidine tract binding protein 2): Polypyrimidine tract-binding protein 2
- KHSRP (KH-type splicing regulatory protein): Far upstream element-binding protein 2
- HNRNPH1 (heterogeneous nuclear ribonucleoprotein H1): Heterogeneous nuclear ribonucleoprotein H
- PTBP1 (polypyrimidine tract binding protein 1): Polypyrimidine tract-binding protein 1
